Ligand: compound 51 [Crosignani et al., 2011]
Type: synthetic organic

Targets:
CYP2C19 [CYP2C19] (inhibitor, inhibition; pIC50 7.3; human; PMID 24900284)
CYP2C8 [CYP2C8] (inhibitor, inhibition; pIC50 7.4; human; PMID 24900284)
CYP2C9 [CYP2C9] (inhibitor, inhibition; pIC50 6.7; human; PMID 24900284)
DP2 receptor [PTGDR2] (antagonist; pKi 8.2; human; PMID 24900284)